Enzyme: Transferred to 3.4.21.63
EC 3.4.21.15
Class: Hydrolases > Acting on peptide bonds (peptidases) > Serine endopeptidases

## Comment
  Transferred entry: Aspergillus alkaline proteinase. Now EC 3.4.21.63, oryzin

## History
  EC 3.4.21.15 created 1972, deleted 1978 (transferred to EC 3.4.21.14, deleted 1992)
